tRNA1Val (adenine37-N6)-methyltransferase
KEGG ortholog K15460
Symbol: yfiC, trmX
EC: 2.1.1.223

[Functional classification]
  KEGG Orthology (KO) > Brite Hierarchies > Protein families: genetic information processing > Transfer RNA biogenesis
  Enzymes > 2. Transferases > 2.1  Transferring one-carbon groups > 2.1.1  Methyltransferases > 2.1.1.223  tRNA1Val (adenine37-N6)-methyltransferase
  Transfer RNA biogenesis > Prokaryotic type > tRNA modification factors > Methyltransferases

[Genes in model organisms]
  Escherichia coli K-12 MG1655: yfiC

[Cross-references]
  COG: COG4123
  GO: 0016430

[References]
  Golovina AY et al. The yfiC gene of E. coli encodes an adenine-N6 methyltransferase that specifically modifies A37 of tRNA1Val(cmo5UAC). RNA 15:1134-41 (2009) doi:10.1261/rna.1494409
